# cyanide insensitive terminal oxidase (cioB, PA3929)

Organism: Pseudomonas aeruginosa PAO1
Location: Cytoplasmic Membrane
General function: generation of precursor metabolites and energy, oxidation-reduction process